Cholestasis in newborn
Organism: Homo sapiens
Source: DisGeNet, disease

Members (86):
- ABCB11, ABCB4, ABCC2, ABCG5, ABCG8, ADK, AKR1D1, ALDOB, AMACR, ARG1, ATP7B, ATP8B1, BAAT, BCS1L, CC2D2A, CFTR, COG7, CYP27A1, CYP7A1, CYP7B1, DCDC2, DGUOK, DHCR7, EHHADH, EPHX1, FAH, GALT, GBA1, GBE1, GNAS, GPBAR1, HADHA, HAMP, HFE, HNF1B, HSD17B4, HSD3B7, IARS1, INVS, JAG1, LIPA, MKS1, MPI, MPV17, MVK, MYO5B, NOTCH2, NPC1, NPC2, NPHP1
- NPHP3, NPHP4, NR1H4, PEX1, PEX10, PEX11B, PEX12, PEX13, PEX14, PEX16, PEX19, PEX26, PEX3, PEX5, PEX6, PEX7, PKHD1, POLG, SCP2, SERPINA1, SLC10A1, SLC10A2, SLC25A13, SLC27A5, SLC30A10, SLC40A1, SMPD1, TALDO1, TFR2, TJP2, TMEM216, TRMU, UGT1A1, UTP4, VIPAS39, VPS33B